12-Oxojasmonoyl-L-amino acid + [Reduced NADPH---hemoprotein reductase] + Oxygen <=> 12-Hydroxy-12-oxojasmonoyl-L-amino acid + [Oxidized NADPH---hemoprotein reductase] + H2O
KEGG reaction R11809

## Equation
12-Oxojasmonoyl-L-amino acid + [Reduced NADPH---hemoprotein reductase] + Oxygen <=> 12-Hydroxy-12-oxojasmonoyl-L-amino acid + [Oxidized NADPH---hemoprotein reductase] + H2O

## Compounds
- H2O (C00001, H2O)
- Oxygen (C00007, O2)
- [Reduced NADPH---hemoprotein reductase] (C03024)
- [Oxidized NADPH---hemoprotein reductase] (C03161)
- 12-Hydroxy-12-oxojasmonoyl-L-amino acid (C21697, C14H18NO6R)
- 12-Oxojasmonoyl-L-amino acid (C21699, C14H18NO5R)

## Substrate-product pairs
- 12-Hydroxy-12-oxojasmonoyl-L-amino acid / 12-Oxojasmonoyl-L-amino acid (RC00080)

## Enzymes
- 12-hydroxyjasmonoyl-L-amino acid 12-hydroxylase (EC 1.14.14.49)

## Comment
- the second step of two-step reaction (see R11807, R11808+R11809)

## Cross-references
- RHEA: 55071
